# 2,2-Bis(4'-chlorophenyl)ethanol <=> unsym-Bis(4'-chlorophenyl)ethylene + H2O
KEGG reaction R05478

Equation:
2,2-Bis(4'-chlorophenyl)ethanol <=> unsym-Bis(4'-chlorophenyl)ethylene + H2O

Compounds:
- H2O (C00001, H2O)
- 2,2-Bis(4'-chlorophenyl)ethanol (C06639, C14H12Cl2O)
- unsym-Bis(4'-chlorophenyl)ethylene (C06642, C14H10Cl2)

Substrate-product pairs:
- 2,2-Bis(4'-chlorophenyl)ethanol / unsym-Bis(4'-chlorophenyl)ethylene (RC02006)
